GINsim logical model, repository sybila/biodivine-boolean-models: JASV_24Jul2019 (part 1 of 2)


Species
- TCR: levels 0-1; fixed. This node represents the TCR heterodimer, including the CD3 complex as well. It is an input node. The functional level 1 is analog to the antigen encounter. The early TCR signaling is reviewed in [2].
- CD28: levels 0-1; fixed. This node represents the costimulatory CD28 protein. It is an input node. The functional level 1 is analog to the ligation with CD80/CD86 molecule. The relevance of CD28 on the early TCR signaling is reviewed in [2].
- LCK: levels 0-1. This node represents the Src-family kinase LCK protein. Its action on the early TCR signaling is reviewed in [2].
- FYN: levels 0-1. This node represents the Src-family kinase FYN protein. Its action on the early TCR signaling is reviewed in [2].
- ZAP70: levels 0-1. This node represents the tyrosine kinase ZAP-70, one of the most relevant of the kinases involved on the early TCR signaling [2], [3]. It is a redox sensitive node [4], [5].
- LAT: levels 0-1. This node represent the scaffold protein LAT, important for the downstream signaling derived from the TCR activation [2]. It is a redox sensitive node [3], [4].
- SLP76: levels 0-1. This node represents the Src homology 2 (SH2) domain-containing leukocyte protein of 76 kDa, a substrate of ZAP70 connecting TCR signals with downstream activation of RAS and calcium pathways [2], [3].
- ITK: levels 0-1. This node represents the Tec family kinase ITK. It is an important mediator of the early TCR signals [2], [3], [4].
- VAV1: levels 0-1. This node represents the signaling protein VAV1, important in the early TCR signaling events [2], [3], [4].
- RASGRP: levels 0-1. This node represents the RAS exchange factor RASGRP1, an important activator of RAS during TCR activation [2].
- SOS: levels 0-1. This node represents the RAS activator protein SOS. It is an important mediator of the TCR signals [2], [3].
- GRB2: levels 0-1. This node represent the early TCR signaling protein GRB2 involved in the LAT signalosome.
- PLCg: levels 0-1. This node represents the phospholipase C gamma, an important signaling protein connecting the TCR signals with the downstream calcium currents [2], [3].
- PI3K: levels 0-1. This node represents the phosphatidylinositol 3'-kinase (PI3K), an important mediator of the CD28 signaling pathway [2], [3]. This node is important for the metabolic shift neccesary upon T cell activation [4].
- PIP3: levels 0-1. This node represents the second messenger phosphatidylinositol 3,4,5-trisphosphate (PIP3), important in the PI3K signaling pathway [2], [3].
- PDK: levels 0-1. This node represents the enzyme phosphoinositide-dependent kinase 1. It is important for integrating the TCR and CD28 signals [2], [3], [4].
- DAG: levels 0-1. This node represents the molecule diacylglycerol, an important second messenger downstream teh TCR signaling pathway [2].
- PKCTH: levels 0-1. This node represents the kinase PKC theta, a Ca independent and DAG dependent PKC [2], [3].
- RAC1: levels 0-1. This node represents the Rho small GTPase RAC. It is an important subunit for the activation of the NADPH-oxidase complex [2], [3], [4].
- AKT: levels 0-1. This node represents the serine/threonine kinase Akt, an important mediator of the metabolic shift required for T cell activation.
- NOX2: levels 0-1. This node represents the NADPH-oxidase enzyme complex assembled at the cytoplasmic membrane, which is activated upon TCR activation [2] It is composed of several subunits [4]. It is a source of cROS.
- DUOX1: levels 0-1. HGNC:3062 20682913  This node represents the nonphagocytic NADPH oxidase enzime DUOX1. It is a ROS source important for the early TCR signaling [2].
- SHP2: levels 0-1. This node represent the tyrosine phosphatase SHP-2, an important negative modulator of the early TCR signaling. It is a redox sensitive node [2], [3].
- PTEN: levels 0-1. This node represents the phosphatase with sequence homology to tensin (PTEN), a negative modulator of PI3K signaling pathway. It is a redox sensitive node [2].
- CBLB: levels 0-1. This node represents the E3 ubiquitin ligase Cbl-b, an important negative modulator of the T cell signaling [2], [3].
- RAS: levels 0-1. This node represents the small GTPase RAS, important for T cell activation [6].
- TRPM2: levels 0-1. This node represent the TRPM2 cation channel located at the cytoplasmic membrane. It is a selective calcium channel [3], sensitive to the redox status of the cell [4], [5], [6].
- PMCA: levels 0-1. This node represents the Plasma Membrane Calcium ATPase. It is a pump that extrudes calcium and modulates its cytoplasmic concentration [2], [3].
- ORAI1: levels 0-1. This node represents the ORAI1 calcium channel. It is located at the cytoplasmic membrane, and is the main channel responsible for the Store Operated Calcium Entry (SOCE) in T cells [3], [4]. It is a redox sensitive protein [2].
- IP3: levels 0-1. This node represents the second messenger inositol-1,4,5-trisphosphate (IP3), produced by the action of the PLC gamma enzyme. It is an important connection between the TCR signals and the calcium currents [2], [3].
- IP3R: levels 0-1. This node represents the inositol trisphosphate receptor (IP3) located at the endoplasmic reticulum membrane. It is a calcium channel opened by the ligation with inositol-1,4,5-trisphosphate (IP3). It induces the depletion of the internal calcium stores [2]. It is a redox sensitive node [3].
- STIM: levels 0-1. This node represents the calcium sensor and activator of SOCE STIM1, located at the endoplasmic reticulum. It senses the depletion of the internal calcium reserves and activates ORAI1 [2], [3]. It is also a redox sensitive node [4], [5].
- CALM: levels 0-1. This node represents calmodulin, a sensor for intracellular calcium [2].
- CALN: levels 0-1. This node represents the phosphatase calcineurin. This enzyme activates NFAT transcription factor upon elevated cytosolic calcium levels [2], [3], [4].
- RAF: levels 0-1. This node represents the serine/threonine kinase Raf-1, a MAPKKK upstream of ERK [2], [3], [4].
- MEK: levels 0-1. This node represents the mitogen-activated protein kinase kinase 7. It is an activator of ERK [2], [3].
- MAP3K11: levels 0-1. HGNC:6850 10713178 10849438  This node represents the Mitogen Activated Kinase Kinase Kinase 11, or MLK3. It is an upstream activator of the NFkB and JNK pathways [2], [3].
- MAP2K4: levels 0-1. This node represents the MKK4, a MAPKK important in the activation of JNK in T cells [2], [3].
- MKK3: levels 0-1. This node represents the enzyme MAPKK3, a MAPKK involved in the activation of p38 during intracellular stress [2].
- MAP3K5: symbol ASK1; levels 0-1. This node represents the Apoptosis signal-regulating kinase 1 (ASK1), a MAPKKK upstream of JNK and P38 which activates in response to cellular stress. It is a redox sensitive node [2], [3], [4].
- HPK1: levels 0-1. This node represents the hematopoietic progenitor kinase 1 (HPK1), a serine/threonine kinase important for the signaling downstream the TCR [2].
- HV1: levels 0-1. This node represents the Hv1 proton channel located at the cytoplasmic membrane [3]. This channel extrudes the excess of protons generated by the NADPH-oxidase enzyme, thus preventing cellular acidification [2]. Recent evidences support a role in the modulation of the mROS generation located at the internal mitochondrial membrane [8].
- mCa: levels 0-2. This node represent the mitochondrial level of the Ca ion, an important second messenger for T cells signaling [3]. It is important for the mitochondrial metabolic activity [4], [5], [7]. Recent evidences suggest that the Ca levels are differentially regulated between T cells from neonates and adults [6]. It is a multilevel node.  Level 2 -> very high mCa levels Level 1 -> intermediate mCa levels Level 0 -> very low mCa levels
- mROS: levels 0-2. This node represents the levels of Reactive Oxigen Species generated in the mitochondria (mROS). This is representing mainly by hydrogen peroxide (H2O2), but it also includes the superoxide anion (O2.-) and other derivatives. It is an important second messenger for signaling but it is detrimental at higher levels. Thus, its concentration is maintained under a strick balance between production and scavenging. It is a multilevel node.  Level 2 --> very high damaging levels of mROS Level 1 --> normal signaling levels of mROS Level 0 --> very low levels of mROS
- mQH2_Q: levels 0-2. CHEBI:17976 19061483 27085844  This node represent the ratio between the reduced (QH2) and the oxidized (Q) ubiquinone, the electron carrier in the mitochondrial internal membrane. At some conditions of very reduced values, it is a source of mROS [2], [3]. It is a multilevel node.  Level 2 --> very reduced Level 1 --> normal physiological levels Level 0 --> very oxidized
- mNADH_NAD: levels 0-2. This node represents the ratio between the redox couple of the reduced (NADH) vs oxidized (NAD+) coenzime at the mitochondria. It is an important indicator of the energetic status of the cell [2], [3], [4], [5]. It is a multilevel node. Level 2 --> corresponds to a very high NADH/NAD+ ratio, the couple is at an extreme of reduction Level 1 --> corresponds to a hig or medium NADH/NAD+ ratio, the couple is at normal physiological levels of reduction. Level 0 --> corresponds to a very low NADH/NAD+ ratio, the couple is at an extreme of oxidation.
- mGSH_GSSG: levels 0-2. This node represents the ratio between the reduced (GSH) and the oxidized (GSSG) mitochondrial pool of glutathione, an importan antioxidant of the cell [3]. In some cases of reductive stress the extremely reduced GSH/GSSG ratio is an inductor of ROS production by the enzyme Glutathione Reductase [2]. It is a multilevel node.  Level 2 --> highly reduced Level 1 --> normal physiological reduction status Level 0 --> highly oxidized
- mdH: levels 0-2. This node represents the proton concentration at the mitochondrial intermediate membrane space. It is the proton motive force which drive ATP production by the ATP synthase. Several evidences connect the proton motive force to the gereation on mROS [2], [3]. It is a multilevel node.  Level 2 --> very high proton motive force Level 1 --> intermediate levels of proton motive force Level 0 --> very low proton motive force
- mNADPH_NADP: levels 0-2. This node represents the ratio between the redox couple of the reduced (NADHP) vs oxidized (NADP+) coenzime in the mitochondria. It is an important indicator of the reducing power of the cell [2], [3], [4]. It is a multilevel node. Level 2 --> corresponds to a very high NADPH/NADP+ ratio, the couple is at an extreme of reduction Level 1 --> corresponds to a hig or medium NADPH/NADP+ ratio, the couple is at normal physiological levels of reduction. Level 0 --> corresponds to a very low NADPH/NADP+ ratio, the couple is at an extreme of oxidation.
- mNNT: levels 0-2. This node represents the NAM nucleotide transhydrogenase, an important mediator of the conversion between NADH and NADPH pools in the mitochondria . It is regulated by the proton motive force. It is a multilevel node.
- mIDH2: levels 0-1. This node represents the mitochondrial enzyme Isocitrate dehydrogenase II. It is a source of mitochondrial NADPH [2], [3].
- mGPX: levels 0-2. This node represents the mitochondrial levels of the glutathione peroxidase. It is an important element of the antioxidant machinery [2]. It is a multilevel node.
- mGR: levels 0-2. This node repesents the mitochondrial enzyme Glutathione Reductase (mGR). This enzyme is important in the generation of reduced Glutathione from NADPH. It is a source of ROS at extreme reduction conditions. It is a multilevel node [2].  Level 2 --> highly reduced enzyme Level 1 --> normal physiological redox status of the enzyme Level 0 --> highly oxidized enzyme
- mPDHP: levels 0-1. This node represents the enzyme Pyruvate Dehydrogenase Phosphatase located at the mitochondria. This enzyme is a positive regulator of the Pyruvate Dehydrogenase. It is an important mediator of the oxidative metabolism in the mitochondria [2].
- mTR: levels 0-2. This node repesents the mitochondrial enzyme Thioredoxin Reductase (mTR) [2]. This enzyme is important in the generation of reduced Thioredoxin from NADPH. It is a source of ROS at extreme reduction conditions [3], [4]. It is a multilevel node.  Level 2 --> highly reduced enzyme Level 1 --> normal physiological redox status of the enzyme Level 0 --> highly oxidized enzyme
- mTRX: levels 0-2. HGNC:17772 This node represents the thioredoxin mitochondrial pool. This is an important element on the antioxidant machinery of the cell. It receives electrons from NADPH and transfers the electrons to other signaling proteins [2]. In some cases of reductive stress the extremely reduced TRX pool is an inductor of ROS production by the enzyme Thioredoxin Reductase [3]. It is a multilevel node.  Level 2 --> highly reduced Level 1 --> normal physiological reduction status Level 0 --> highly oxidized
- mPRX: levels 0-1. HGNC:9354 23397885  This node represents the mitochondrial pool of peroxiredoxin. It is an important antioxidant protein also involved in redox signaling [2].
- mShuttle: levels 0-1. This node represents the 2-oxoglutarate/isocitrate NADP(H)-redox shuttle located in the mitochondria. It connects the mitochondrial and cytosolic NADPH pools [2], [3].
- mPDH: levels 0-1. This node represents the Pyruvate Dehydrogenase enzyme, located in the mitochondria. This enzyme is important for the complete oxidation of glucose derivatives [2].
- mPDHK: levels 0-1. This node represents the enzyme Pyruvate Dehydrogenase Kinase located at the mitochondria. This enzyme is a negative regulator of the Pyruvate Dehydrogenase. It is an important mediator of the metabolic shift towards aerobic glycolysis [2], [3].
- mATP_ADP: levels 0-1. CHEBI:15422 25229666  This node represent the mitochondrial ATP/ADP ratio. It is an indicator of the oxidative metabolism of quiescent cells supported mainly by the mitochondria, different from the Warburg metabolism of proliferative cells supported mainly by the cytosol [2].
- cCa: levels 0-2. This node represent the cytosolic levels of the Ca ion, an important second messenger for T cells signaling [2], [3]. Recent evidences suggest that the Ca levels are differentially regulated between T cells from neonates and adults [4], [5]. It is a multilevel node.  Level 2 -> very high mCa levels Level 1 -> intermediate mCa levels Level 0 -> very low mCa levels
- cROS: levels 0-2. This node represents the levels of Reactive Oxigen Species generated in the cytosol (cROS). This is representing mainly by hydrogen peroxide (H2O2), but it also includes the superoxide anion (O2.-) and other derivatives. It is an important second messenger for signaling but it is detrimental at higher levels. Thus, its concentration is maintained under a strick balance between production and scavenging. It is a multilevel node.  Level 2 --> very high damaging levels of cROS Level 1 --> normal signaling levels of cROS Level 0 --> very low levels of cROS
- cNADPH_NADP: levels 0-2. This node represents the ratio between the redox couple of the reduced (NADHP) vs oxidized (NADP+) coenzime at the cytosol. It is an important indicator of the reducing power of the cell [2], [3], [4]. It is a multilevel node. Level 2 --> corresponds to a very high NADPH/NADP+ ratio, the couple is at an extreme of reduction Level 1 --> corresponds to a hig or medium NADPH/NADP+ ratio, the couple is at normal physiological levels of reduction. Level 0 --> corresponds to a very low NADPH/NADP+ ratio, the couple is at an extreme of oxidation.
- cGSH_GSSG: levels 0-2. This node represents the ratio between the reduced (GSH) and the oxidized (GSSG) cytosolic pool of glutathione, an importan antioxidant of the cell [2]. In some cases of reductive stress the extremely reduced GSH/GSSG ratio is an inductor of ROS production by the enzyme Glutathione Reductase [3]. It is a multilevel node.  Level 2 --> highly reduced Level 1 --> normal physiological reduction status Level 0 --> highly oxidized
- cATP_ADP: levels 0-1. This node represent the cytosol ATP/ADP ratio. It is an indicator of the Warburg metabolism of proliferative cells supported mainly by the cytosol, different from the oxidative metabolism of quiescent cells supported mainly by the mitochondria [2].
- AMP_ATP: levels 0-1. This node represents the cellular AMP to ATP ratio, an important indicator of the energy status of the cell [2].
- cTRX: levels 0-2. This node represents the thioredoxin cytosolic pool, an important element on the antioxidant machinery of the cell. It receives electrons from NADPH and transfers the electrons to other signaling proteins [2]. In some cases of reductive stress the extremely reduced TRX pool is an inductor of ROS production by the enzyme Thioredoxin Reductase [3]. It is a multilevel node.  Level 2 --> highly reduced Level 1 --> normal physiological reduction status Level 0 --> highly oxidized
- cGR: levels 0-2. This node repesents the cytoplasmic enzyme Glutathione Reductase (cGR). This enzyme is important in the generation of reduced Glutathione from NADPH. It is a source of ROS at extreme reduction conditions. It is a multilevel node [2].  Level 2 --> highly reduced enzyme Level 1 --> normal physiological redox status of the enzyme Level 0 --> highly oxidized enzyme
- cGPX: levels 0-2. This node represents the cytoplasmic levels of the glutathione peroxidase. It is an important element of the antioxidant machinery [2]. It is a multilevel node.
- cTR: levels 0-2. This node repesents the cytosolic enzyme Thioredoxin Reductase (cTR) [3]. This enzyme is important in the generation of reduced Thioredoxin from NADPH. It is a source of ROS at extreme reduction conditions [4], [2]. It is a multilevel node.  Level 2 --> highly reduced enzyme Level 1 --> normal physiological redox status of the enzyme Level 0 --> highly oxidized enzyme
- cPRX: levels 0-1. This node represents the cytosolic pool of peroxiredoxin. It is an important antioxidant protein also involved in redox signaling [2].
- TORC1: levels 0-1. This node represents the mTORC1 complex. It is an important regulator of the metabolic adaptation of T cells upon activation.
- TORC2: levels 0-1. This node represents the mTORC2 complex, an important regulator of the metabolic adaptation of T cells upon activation.
- SGK: levels 0-1. This node represents the Serum and glucocorticoid inducible kinase. It is activated by mTORC2 complex and is important in the inhibition of the FOXO1 transcription factor during T cell activation [2], [3].
- LKB: levels 0-1. This node represents the serine/threonine kinase liver kinase B 1 (LKB1). It is an important regulator of T cell activation and metabolism [2], [3].
- AMPK: levels 0-1. This node represents the AMP-activated protein kinase (AMPK). This is an important regulator of cellular energetic metabolism. It controls the transition between the basal metabolism of quiescent cells and the highly anabolic metabolism of proliferating cells.
- CAMK2: levels 0-1. HGNC:1461 15843557  This node represents the calcium/calmodulin-dependent protein kinase II. This enzyme connects the calcium waves with other signaling events important for T cells activation and proliferation [2].
- PHD: levels 0-1. This node represents the enzyme prolyl 4-hydroxylase. It inhibits HIF1 activation in response to high ROS levels or high succinate levels [2], [3], [4].
- IKK: levels 0-1. This node represents the I kappa B kinase (IKK), which is activated by several other kinases (PKC theta, CAMK2 or MAP3K11) and inhibits by phosphorylation the IkB inhibitor of the NFkB transcription factor [2], [3].
- IkB: levels 0-1. This node represents I kappa B alpha, a negative modulator of NFkB transcription factor [2].
- PKCA: levels 0-1. This node represents the Ca(2+)-dependent protein kinase C A (PKCA). It activates NFkB transcription factor [2], [3], [4].
- CPT1: levels 0-1. This node represents the enzyme carnitine palmitoyl transferase, an important regulatory enzyme controlling the rate of Fatty Acid Oxidation (FAO) in the mitochondria [2], [3], [4].
- PYR: levels 0-1. This node represents pyruvate, a metabolite derived from the catabolism of glucose through glycolysis [2].
- AcetylCoA: levels 0-1. This node represent the mitochondrial pool of the Acetyl CoA metabolite. It is an intermediate metabolite between lipids and carbohydrates. It is a common indicator of the energy fitness of the cell [2], [3].
- GLUT1: levels 0-1. This node represents the glucose transporter Glut1, relevant for the glucose uptake required after TCR activation [2].
- GLYCOLYSIS: levels 0-1. This node represents the pathway Glycolysis, with enzymes located at the cytosol, responsible for the glucose catabolism. This pathway is upregulated uopn TCR activation, and is a metabolic signature of highly proliferative cells [1], [2].
- FAO: levels 0-1. This node represents the Fatty Acid Oxidation (FAO) metabolic pathway rate. This pathway is maintained high during T cell quiescence, and is downregulated upon TCR activation [1].
- FAS: levels 0-1. This node represents the Fatty Acid Synthesis pathway, regulated mainly by the ACC enzyme [1]. The upregulation of this pathway is important to the cell growth and proliferation after the TCR activation.
- GLUTAMINOLYSIS: levels 0-1. This node represents the rate of the Glutaminolysis metabolic pathway, which is upregulated during T cell activation and proliferation [1], [2].
- PPP: levels 0-1. This node represents the Pentose Phosphate Pathway, important in the generation of reduction power and carbon skeletons for anabolism and T cell growth and proliferation [1].
- KrebsCycle: levels 0-2. This node represents the enzymes of the TCA cycle  located at the mitochondrial matrix. It is an important indicator of the energetic status of the cell. It is a multilevel node.